# PerR regulon

Organism: Paenibacillus sp. JDR-2
Source: RegPrecise 3
Regulator type: Transcription factor
Regulation mode: repressor
Size: 13 genes in 6 operons
Method: comparative genomics reconstruction; positions are relative to the first gene's start codon

Regulated operons:
- trxB. Site: TTGTAATAATTTTAA at -69 (score 5.3). Genes: trxB (Pjdr2_0784): Thioredoxin reductase.
- yeiH. Site: TTATAATTATTATAA at -91 (score 6). Genes: yeiH (Pjdr2_5937): Putative membrane protein YeiH.
- perR. Site: TTGGAAGCATTACAA at -209 (score 4.1). Genes: perR (Pjdr2_1094): Transcriptional regulator of peroxide stress response, Fur family.
- hemA-hemX-Pjdr2_4438-hemC-hemD-hemB-hemL-yhcT. Site: TTATAATCATTCTAA at -47 (score 5.5). Genes: hemA (Pjdr2_4440): Glutamyl-tRNA reductase (EC 1.2.1.70); hemX (Pjdr2_4439): HemX protein, negative effector of steady-state concentration of glutamyl-tRNA reductase; Pjdr2_4438: Siroheme synthase; hemC (Pjdr2_4437): Porphobilinogen deaminase (EC 2.5.1.61); hemD (Pjdr2_4436): Uroporphyrinogen-III synthase (EC 4.2.1.75); hemB (Pjdr2_4435): Delta-aminolevulinic acid dehydratase (EC 4.2.1.24); hemL (Pjdr2_4434): Glutamate-1-semialdehyde aminotransferase (EC 5.4.3.8); yhcT (Pjdr2_4433): Putative RNA pseudouridine synthase.
- fur. Sites: GTGTAATAATGATAA at -117 (score 4.1); TTATAATTATTCTAA at -91 (score 5.7); TTATAATCATTCTAA at -75 (score 5.5). Genes: fur (Pjdr2_1270): Transcriptional regulator for iron transport and metabolism.
- czcD. Site: TTATAATCATTCTAA at -37 (score 5.5). Genes: czcD (Pjdr2_4210): Co/Zn/Cd efflux system component.

Biological process: Oxidative stress response; Peroxide stress response
Effector: Hydrogen peroxide; Manganese ion, (Mn2+); Iron ion, (Fe2+)
Regulator family: FUR
Regulator locus tag: Pjdr2_1094
Regulog: PerR - Bacillales
